Csnk2a2 (MGI:MGI:88547)
GO-CAM causal activity model. Organism: Mus musculus.

Annotated activities:
- Csnk2a2 acts causally upstream of or within protein phosphorylation (occurs in striatum neuron; input PR:000049838; output PR:000049834) [mutant phenotype: PMID 18496528]
- Csnk2a2 acts causally upstream of or within regulation of cell cycle [direct assay: PMID 9694889]
- Csnk2a2 acts causally upstream of or within spermatogenesis [mutant phenotype: PMID 10471512]
- Csnk2a2 acts causally upstream of or within protein phosphorylation [direct assay: PMID 27998980]
- Csnk2a2 has protein binding; input Csnk2a2ip [physical interaction: PMID 19273531]
- Csnk2a2 has protein kinase activity [direct assay: PMID 27998980]
- Csnk2a2 has protein serine/threonine kinase activity [direct assay: PMID 9694889]
- Csnk2a2 has protein serine/threonine kinase activity; input PR:000049838; occurs in striatum neuron; output PR:000049834 [mutant phenotype: PMID 18496528]
Other statements:
- Csnk2a2 (part of protein kinase CK2 complex) [author statement supported by traceable reference: PMID 9503019]